Organism: Paris polyphylla (Love apple) (Daiswa polyphylla)

Member: Cytochrome P450 CYP72A616, gene CYP72A616, UniProt A0A517FNC4, EC 1.14.14.-
  Location: Membrane; Single-pass membrane protein
  Function: Involved in the biosynthesis of spiroketal steroid and saponin natural products from cholesterol such as diosgenin and analogs (e.g. furostanol and spirostanol), plant defense compounds used as main precursors for the industrial production of steroid hormones (PubMed:31324795). During the 5,6-spiroketalization of cholesterol, may catalyze the 27-monohydroxylation of furostanol-type steroid to an intermediate product that undergoes a stereospecific formation of the terminal heterocycle to yield diosgenin (PubMed:31324795).
  Evidence for the pathway: experimental (PMID:31324795)
Member: Cholesterol 22-hydroxylase CYP90B27, gene CYP90B27, UniProt A0A5A4DV62, EC 1.14.14.-
  cholesterol + reduced [NADPH--hemoprotein reductase] + O2 => (22R)-hydroxycholesterol + oxidized [NADPH--hemoprotein reductase] + H2O + H(+) [RHEA:46140] PMID:30268044
  Location: Membrane; Single-pass membrane protein
  Function: Involved in the biosynthesis of steroidal saponins and alkaloids natural products from cholesterol such as spirostane-type saponins and polyphyllins, compounds with pharmacological activity (PubMed:30268044). Catalyzes the C-22 hydroxylation of cholesterol to form 22R-hydroxycholesterol (PubMed:30268044).
  Evidence for the pathway: experimental (PMID:30268044)
Member: Cholesterol 22-monohydroxylase CYP90B52, gene CYP90B52, UniProt A0A517FNB9, EC 1.14.14.-
  cholesterol + reduced [NADPH--hemoprotein reductase] + O2 => (22S)-22-hydroxycholesterol + oxidized [NADPH--hemoprotein reductase] + H2O + H(+) [RHEA:69839] PMID:31324795
  Location: Membrane; Single-pass membrane protein
  Evidence for the pathway: experimental (PMID:31324795)
Member: Cholesterol 16,22-dihydroxylase CYP90G4, gene CYP90G4, UniProt A0A517FNC5, EC 1.14.14.-
  cholesterol + 2 reduced [NADPH--hemoprotein reductase] + 2 O2 => (16S,22S)-dihydroxycholesterol + 2 oxidized [NADPH--hemoprotein reductase] + 2 H2O + 2 H(+) [RHEA:72191] PMID:31324795
  Location: Membrane; Single-pass membrane protein
  Evidence for the pathway: experimental (PMID:31324795)
Member: Cytochrome P450 CYP94D108, gene CYP94D108, UniProt A0A517FNC7, EC 1.14.14.-
  Location: Membrane; Single-pass membrane protein
  Function: Involved in the biosynthesis of spiroketal steroid and saponin natural products from cholesterol such as diosgenin and analogs (e.g. furostanol and spirostanol), plant defense compounds used as main precursors for the industrial production of steroid hormones (PubMed:31324795). During the 5,6-spiroketalization of cholesterol, may catalyze the 27-monohydroxylation of furostanol-type steroid to an intermediate product that undergoes a stereospecific formation of the terminal heterocycle to yield diosgenin (PubMed:31324795).
  Evidence for the pathway: experimental (PMID:31324795)
Member: Cytochrome P450 CYP94D109, gene CYP94D109, UniProt A0A517FND0, EC 1.14.14.-
  Location: Membrane; Single-pass membrane protein
  Function: Involved in the biosynthesis of spiroketal steroid and saponin natural products from cholesterol such as diosgenin and analogs (e.g. furostanol and spirostanol), plant defense compounds used as main precursors for the industrial production of steroid hormones (PubMed:31324795). During the 5,6-spiroketalization of cholesterol, may catalyze the 27-monohydroxylation of furostanol-type steroid to an intermediate product that undergoes a stereospecific formation of the terminal heterocycle to yield diosgenin (PubMed:31324795).
  Evidence for the pathway: experimental (PMID:31324795)

Pathway: cholesterol metabolism (steroid metabolism) in Paris polyphylla (Love apple) (Daiswa polyphylla).
